Pathway figure: A schematic diagram of a proposed metabolic pathway using metabolites shows significantly different levels among experimental groups including non-diabetic control, no DR, and DR subjects
Paper: Plasma glutamine and glutamic acid are potential biomarkers for predicting diabetic retinopathy. Sang Youl Rhee, et al. Metabolomics. 2018;14(7):89. PMC6013531, Fig. 3
